One subsystem of iJO1366, a genome-scale metabolic model of Escherichia coli str. K-12 substr. MG1655: 14 reactions and 22 genes.

- 2-Demethylmenaquinol 8 + Fumarate => 2-Demethylmenaquinone 8 + Succinate in the cytosol. Fumarate reductase (EC 1.3.99.1), encoded by frdD and frdC and frdB and frdA.
- ATP + CoA + Succinate <=> ADP + Phosphate + Succinyl-CoA in the cytosol. Succinyl-CoA synthetase (ADP-forming) (EC 6.2.1.5), encoded by sucC and sucD.
- Fumarate + H2O <=> L-Malate in the cytosol. Fumarase (EC 4.2.1.2), encoded by fumA or fumB or fumC.
- L-Malate + NAD+ <=> H+ + NADH + Oxaloacetate in the cytosol. Malate dehydrogenase (EC 1.1.1.37, 1.1.1.299), encoded by mdh.
- Acetyl-CoA + H2O + Oxaloacetate => Citrate + CoA + H+ in the cytosol. Citrate synthase (EC 2.3.3.16, 2.3.3.1, 2.3.3.3), encoded by gltA.
- Citrate <=> Cis-Aconitate + H2O in the cytosol. Aconitase (half-reaction A, Citrate hydro-lyase) (EC 4.2.1.3), encoded by acnB or acnA.
- Cis-Aconitate + H2O <=> Isocitrate in the cytosol. Aconitase (half-reaction B, Isocitrate hydro-lyase) (EC 4.2.1.3), encoded by acnB or acnA.
- Isocitrate + NADP+ <=> 2-Oxoglutarate + CO2 + NADPH in the cytosol. Isocitrate dehydrogenase (NADP) (EC 1.1.1.42), encoded by icd.
- 2-Oxoglutarate + CoA + NAD+ => CO2 + NADH + Succinyl-CoA in the cytosol. 2-Oxogluterate dehydrogenase (EC 1.2.1.52, 2.3.1.61, 1.8.1.4, 1.2.4.2), encoded by lpd and sucA and sucB.
- Citrate => Acetate + Oxaloacetate in the cytosol. Citrate lyase (EC 4.1.3.6), encoded by (citF and citE and citD) and citX.
- L-Malate + O2 <=> Hydrogen peroxide + Oxaloacetate in the cytosol. Malate oxidase (EC 1.1.5.4), no gene assigned.
- L-Malate + Ubiquinone-8 => Oxaloacetate + Ubiquinol-8 in the cytosol. Malate dehydrogenase (ubiquinone 8 as acceptor), encoded by mqo.
- L-Malate + Menaquinone 8 => Menaquinol 8 + Oxaloacetate in the cytosol. Malate dehydrogenase (menaquinone 8 as acceptor), encoded by mqo.
- Fumarate + Menaquinol 8 => Menaquinone 8 + Succinate in the cytosol. Fumarate reductase, encoded by frdD and frdC and frdB and frdA.

Genes: acnB, acnA, lpd, sucA, sucB, citF, citE, citD, citX, gltA, frdD, frdC, frdB, frdA, fumA, fumB, fumC, icd, mdh, mqo, sucC, sucD

Subsystem: Citric Acid Cycle